A biosynthetic gene cluster
Organism: Starmerella bombicola (NCBI taxon 75736)
Biosynthetic class: other
Locus: HM440974.1
Annotation: completeness unknown, quality questionable, entry retired (Reference sequence contains only a single gene).

References: PMID 23516968

This cluster makes non-acetylated open-chain sophorolipid, diacetylated lactonic sophorolipid (MIBiG BGC0001274).

Compounds
- non-acetylated open-chain sophorolipid: C30H54O13, 622.3564 Da; SMILES CC(CCCCCC/C=C\CCCCCCCC(=O)O)O[C@H]1[C@@H]([C@H]([C@@H]([C@H](O1)CO)O)O)O[C@H]2[C@@H]([C@H]([C@@H]([C@H](O2)CO)O)O)O; database ids pubchem:9876967
- diacetylated lactonic sophorolipid: C34H56O14, 688.3670 Da; SMILES CC1CCCCCC/C=C/CCCCCCCC(=O)O[C@@H]2[C@H](O[C@H]([C@@H]([C@H]2O)O)O[C@@H]3[C@H]([C@@H]([C@H](O[C@H]3O1)COC(=O)C)O)O)COC(=O)C; database ids pubchem:72948270